STAT1: innate immunity interactions
Curated in InnateDB. Organism: Homo sapiens.

- ATM physically interacts with STAT1 (physical interaction). coimmunoprecipitation, B cell, Burkitt lymphoma cell line, PMID 17992189
- Acetylation reaction involving CREBBP and STAT1 (acetylation; CREBBP as enzyme, STAT1 as enzyme target). acetylation reaction, PMID 16481475
- BCL6 interacts with STAT1 (transcriptional regulation). chromatin immunoprecipitation assay, B cell, ascites, PMID 19965633
- BRCA1 interacts with STAT1 (physical association). chromatin immunoprecipitation assays, epithelial cell, breast carcinoma cell, PMID 17374731
- CCL19 physically interacts with STAT1 (physical interaction; CCL19 dna). affinity chromatography technology, monocyte, peripheral blood mononuclear cell, PMID 17182562
- CCL2 interacts with STAT1 (physical association; CCL2 dna). unspecified method, PMID 9759897; electrophoretic mobility supershift assay, macrophage, peripheral blood, PMID 11022002; chromatin immunoprecipitation assays, monocyte, histiocytic lymphoma cell, PMID 17255531
- CCND1 physically interacts with STAT1 (physical interaction; CCND1 dna). electrophoretic mobility supershift assay, megakaryocytic leukemia cell line, PMID 14645506
- CD200 interacts with STAT1 (physical association; CD200 dna). chromatin immunoprecipitation assays, T cell, T-lymphocyte cell line, PMID 19386363
- CIITA interacts with STAT1 (physical association). chromatin immunoprecipitation assays, epithelial cell, epidermis, PMID 12052885; unspecified method, PMID 9916712; chromatin immunoprecipitation assays, lymphocyte, Burkitt lymphoma cell line, PMID 15242870; chromatin immunoprecipitation assays, lymphocyte, Burkitt lymphoma cell line, PMID 12391222; chromatin immunoprecipitation assays, epithelial cell, cervical cancer cell line, PMID 16195385; chromatin immunoprecipitation assays, epithelial cell, adrenocortical carcinoma cell, PMID 18500344
- CIITA interacts with STAT1 (physical association; CIITA dna). chromatin immunoprecipitation assays, epithelial cell, epidermis, PMID 12052885; unspecified method, PMID 9916712; chromatin immunoprecipitation assays, lymphocyte, Burkitt lymphoma cell line, PMID 15242870; chromatin immunoprecipitation assays, lymphocyte, Burkitt lymphoma cell line, PMID 12391222; chromatin immunoprecipitation assays, epithelial cell, cervical cancer cell line, PMID 16195385; chromatin immunoprecipitation assays, epithelial cell, adrenocortical carcinoma cell, PMID 18500344
- CIITA physically interacts with STAT1 (physical interaction; CIITA dna). electrophoretic mobility supershift assay, glial cell, glioma cell line, PMID 9916712
- CNOT8 interacts with STAT1 (physical association). anti bait coimmunoprecipitation, epithelial cell, breast adenocarcinoma cell line, PMID 23386060; proximity ligation assay, epithelial cell, breast adenocarcinoma cell line, PMID 23386060
- CREBBP interacts with STAT1 (physical association). coimmunoprecipitation, melanoma cell line, PMID 16481475; gst pull down, epithelial cell, cervical cancer cell line, PMID 15695802; pull down, PMID 15695802; pull down, PMID 9037008; pull down, PMID 8986769; affinity chromatography technology, PMID 8986769; enzymatic study, PMID 16481475
- CREBBP physically interacts with STAT1 (physical interaction). affinity chromatography technology, epithelial cell, breast adenocarcinoma cell line, PMID 11909852
- CXCL10 interacts with STAT1 (physical association; CXCL10 dna). chromatin immunoprecipitation assays, epithelial cell, cervical cancer cell line, PMID 19136629
- CXCL11 interacts with STAT1 (physical association; CXCL11 dna). chromatin immunoprecipitation assays, lymphocyte, Burkitt lymphoma cell line, PMID 17202361
- CXCL9 interacts with STAT1 (physical association; CXCL9 dna). chromatin immunoprecipitation assays, epithelial cell, cervical cancer cell line, PMID 19136629
- CYBB physically interacts with STAT1 (physical interaction; CYBB dna). electrophoretic mobility supershift assay, monocyte, histiocytic lymphoma cell, PMID 11781315
- Complex of 11 interactors (physical association). anti tag coimmunoprecipitation, epithelial cell, embryonic kidney cell line, PMID 21903422
- Complex of 3 interactors (physical association). anti bait coimmunoprecipitation, B cell, Burkitt lymphoma cell line, PMID 21268015
- Complex of 3 interactors (physical association). anti bait coimmunoprecipitation, epithelial cell of lung, lung adenocarcinoma cell line, PMID 21178011
- Complex of 3 interactors (physical association). coimmunoprecipitation, epithelial cell of lung, lung adenocarcinoma cell line, PMID 12807916
- Complex of 3 interactors (physical association). coimmunoprecipitation, epithelial cell, connective tissue, PMID 9242679
- Complex of 3 interactors (physical association). electrophoretic mobility supershift assay, epithelial cell of lung, lung adenocarcinoma cell line, PMID 11882993
- Complex of 3 interactors (physical association). electrophoretic mobility supershift assay, epithelial cell of lung, lung adenocarcinoma cell line, PMID 11882993; electrophoretic mobility supershift assay, monocyte, peripheral blood, PMID 10925286
- Complex of 3 interactors (physical association). gst pull down, epithelial cell, ovary, PMID 12740372
- Complex of 3 interactors (physical association). gst pull down, natural killer cell, lymphoma cell line, PMID 12740372
- Complex of 3 interactors (physical association; CCL2 dna). electrophoretic mobility supershift assay, endothelial cell, umbilical vein endothelial cell line, PMID 17167270
- Complex of 3 interactors (physical association; FOS dna). electrophoretic mobility supershift assay, myoblast, acute myeloid leukemia cell line, PMID 9389691
- Complex of 3 interactors (physical association; ISG15 dna). electrophoretic mobility supershift assay, epithelial cell of lung, lung adenocarcinoma cell line, PMID 11882993
- Complex of 3 interactors (physical association; ISG15 dna). electrophoretic mobility supershift assay, epithelial cell, connective tissue, PMID 10523853
- Complex of 3 interactors (physical association; PSMB9 dna). affinity chromatography technology, fibrosarcoma cell line, PMID 10921891
- Complex of 3 interactors (physical association; STAT1 as stimulator, IRF1 as stimulator; PSMB9 dna). pull down, PMID 10921891
- Complex of 3 interactors (physical association; TAP1 dna). electrophoretic mobility supershift assay, megakaryocytic leukemia cell line, PMID 15778351
- Complex of 3 interactors (physical association; TAP1 dna, PSMB9 dna). electrophoretic mobility supershift assay, epithelial cell, kidney tumor cell, PMID 11059775
- Complex of 3 interactors (physical interaction). coimmunoprecipitation, Burkitt lymphoma cell line, PMID 17992189
- Complex of 4 interactors (physical association). chromatin immunoprecipitation assays, B cell, B-lymphoblastoid cell line, PMID 15805103
- Complex of 4 interactors (physical association; EIF2AK2 dna). electrophoretic mobility supershift assay, fibroblast cell line, PMID 12954221
- Complex of 4 interactors (physical association; ISG15 dna). electrophoretic mobility supershift assay, alveolar macrophage, PMID 10925286
- Complex of 4 interactors (physical association; ISG15 dna). electrophoretic mobility supershift assay, fibroblast, embryonic fibroblast cell line, PMID 20943654
- Complex of 4 interactors (physical association; Mx1 dna). electrophoretic mobility supershift assay, fibroblast, embryonic fibroblast cell line, PMID 20943654
- Complex of 4 interactors (physical interaction; IRF7 dna). electrophoretic mobility supershift assay, epithelial cell, alveolar cell type II, PMID 14578356
- Complex of 4 interactors (physical interaction; STAT1 as Trancription factor, STAT2 as Trancription factor, IRF9 as Transcription factor, ISG15 as Trancription factor target; ISG15 dna). electrophoretic mobility supershift assay, epithelial cell, cervical cancer cell line, PMID 9242679
- Complex of 5 interactors (sumoylation; SUMO1 as enzyme, STAT1 as enzyme target, SAE1 as enzyme, UBA2 as enzyme, UBE2I as enzyme). sumoylation reaction, PMID 12764129
- Complex of 6 interactors (sumoylation; SUMO1 as enzyme, STAT1 as enzyme target, SAE1 as enzyme, UBA2 as enzyme, UBE2I as enzyme, PIAS2 as enzyme). sumoylation reaction, PMID 12764129
- DDB1 interacts with STAT1 (physical association). pull down, epithelial cell, embryonic kidney cell line, PMID 21988832; affinity chromatography technology, PMID 21988832
- EGFR physically interacts with STAT1 (physical interaction). coimmunoprecipitation, keratinocyte, esophageal epithelium, PMID 15284024
- EIF2AK2 interacts with STAT1 (physical association; EIF2AK2 dna). chromatin immunoprecipitation assay, epithelial cell of lung, lung adenocarcinoma cell line, PMID 21178011
- EIF2AK2 physically interacts with STAT1 (physical interaction; EIF2AK2 dna). affinity chromatography technology, fibroblast cell line, PMID 12954221; chromatin immunoprecipitation assays, amnion, PMID 12954221
- EP300 interacts with STAT1 (physical association). coimmunoprecipitation, fibrosarcoma cell line, PMID 18566411; affinity chromatography technology, PMID 11923478; affinity chromatography technology, PMID 12403783; affinity chromatography technology, PMID 10464260; affinity chromatography technology, PMID 19915063; affinity chromatography technology, PMID 18566411
- FCGRT interacts with STAT1 (physical association; FCGRT dna). chromatin immunoprecipitation assays, epithelial cell, colonic adenocarcinoma cell line, PMID 18566411; electrophoretic mobility supershift assay, epithelial cell, colonic adenocarcinoma cell line, PMID 18566411
- FLT1 physically interacts with STAT1 (physical interaction). coimmunoprecipitation, B cell, peripheral blood mononuclear cell, PMID 15703780
- FOS interacts with STAT1 (physical association; FOS dna). electrophoretic mobility supershift assay, endothelial cell, umbilical vein endothelial cell line, PMID 11777927; electrophoretic mobility supershift assay, epithelial cell, kidney tumor cell, PMID 11059775; electrophoretic mobility supershift assay, epithelial cell, cervical cancer cell line, PMID 8939920; unspecified method, PMID 9507017
- FOS physically interacts with STAT1 (physical interaction). coimmunoprecipitation, epithelial cell, tracheal epithelium, PMID 12788789
- GATA3 interacts with STAT1 (physical association; STAT1 dna). chromatin immunoprecipitation assay, T-helper 1 cell, peripheral blood, PMID 23232398
- HDAC3 physically interacts with STAT1 (physical interaction). coimmunoprecipitation, melanoma cell line, PMID 16481475
- ICAM1 interacts with STAT1 (physical association; ICAM1 dna). unspecified method, PMID 9990314; unspecified method, PMID 10383940; chromatin immunoprecipitation assays, epithelial cell, colonic adenocarcinoma cell line, PMID 18566411
- IDBG-408635 interacts with STAT1 (transcriptional regulation; IDBG-408635 rna, STAT1 rna). enzymatic study, hepatoma cell line, PMID 19333922
- IDO1 interacts with STAT1 (physical association; IDO1 dna). unspecified method, PMID 8663541; chromatin immunoprecipitation assays, epithelial cell, amniotic cell line, PMID 16785527
- IFI27 interacts with STAT1 (physical association; IFI27 dna). chromatin immunoprecipitation assays, epithelial cell, adrenocortical carcinoma cell, PMID 16195385; chromatin immunoprecipitation assay, epithelial cell, breast adenocarcinoma cell line, PMID 23386060
- IFITM1 interacts with STAT1 (physical association; IFITM1 dna). chromatin immunoprecipitation assays, epithelial cell, adrenocortical carcinoma cell, PMID 16195385; chromatin immunoprecipitation assay, epithelial cell, breast adenocarcinoma cell line, PMID 23386060
- IFITM3 interacts with STAT1 (physical association; IFITM3 dna). chromatin immunoprecipitation assays, epithelial cell, adrenocortical carcinoma cell, PMID 16195385
- IFNA1 interacts with STAT1 (physical association; IFNA1 dna). chromatin immunoprecipitation assays, epithelial cell, breast carcinoma cell, PMID 17374731
- IFNAR2 interacts with STAT1 (physical association). pull down, fibrosarcoma cell line, PMID 9121453
- IFNB1 interacts with STAT1 (physical association; IFNB1 dna). chromatin immunoprecipitation assays, epithelial cell, breast carcinoma cell, PMID 17374731
- IFNG interacts with STAT1 (physical association; IFNG dna). unspecified method, PMID 12759422; electrophoretic mobility supershift assay, T cell, PMID 11449378
- IFNGR1 interacts with STAT1 (physical association). coimmunoprecipitation, PMID 8910398; affinity chromatography technology, PMID 10848598; anti bait coimmunoprecipitation, B cell, B-lymphoblastoid cell line, PMID 10848598
- IL12A interacts with STAT1 (physical association; IL12A dna). affinity chromatography technology, monocyte, blood, PMID 19164128
- IL12B interacts with STAT1 (transcriptional regulation; IL12B dna). chromatin immunoprecipitation assay, macrophage, PMID 24012417
- IL1B interacts with STAT1 (physical association; IL1B dna). chromatin immunoprecipitation assays, monocyte, peripheral blood, PMID 17386941
- IL21 interacts with STAT1 (physical association; IL21 dna). unspecified method, PMID 15178704; coimmunoprecipitation, T cell, PMID 15178704
- IL6 interacts with STAT1 (transcriptional regulation; IL6 dna). chromatin immunoprecipitation assay, macrophage, PMID 24012417
- IL7R interacts with STAT1 (physical association). anti bait coimmunoprecipitation, CD4-positive helper T cell, PMID 20167604
- IRF1 interacts with STAT1 (physical association). affinity chromatography technology, neck squamous cell carcinoma cell line, PMID 17918184; chromatin immunoprecipitation assays, epithelial cell, mammary gland, PMID 17016442; electrophoretic mobility supershift assay, endothelial cell, umbilical vein endothelial cell line, PMID 12115600; electrophoretic mobility supershift assay, endothelial cell, umbilical vein endothelial cell line, PMID 11777927; unspecified method, PMID 9373245; unspecified method, PMID 9551929; unspecified method, PMID 9312047; electrophoretic mobility supershift assay, dendritic cell, monocyte-derived dendritic cell, PMID 12077266; electrophoretic mobility supershift assay, natural killer cell, lymphoma cell line, PMID 14581002; chromatin immunoprecipitation assays, fibroblast, foreskin fibroblast cell line, PMID 15194680; chromatin immunoprecipitation assays, epithelial cell, adrenocortical carcinoma cell, PMID 16195385; electrophoretic mobility supershift assay, bronchoalveolar lavage, PMID 12654826; electrophoretic mobility supershift assay, epithelial cell, connective tissue, PMID 11601909; electrophoretic mobility supershift assay, macrophage, peripheral blood, PMID 10725732; chromatin immunoprecipitation assays, epithelial cell, cervical cancer cell line, PMID 19136629; chromatin immunoprecipitation assays, keratinocyte, keratinocyte cell line, PMID 19482358; chromatin immunoprecipitation assays, epithelial cell, amniotic cell line, PMID 16785527; affinity chromatography technology, epithelial cell, amniotic cell line, PMID 16785527; electrophoretic mobility supershift assay, epithelial cell, amniotic cell line, PMID 16785527; electrophoretic mobility supershift assay, epithelial cell, bronchial epithelium, PMID 15107292; chromatin immunoprecipitation assay, T cell, PMID 21516110
- IRF1 interacts with STAT1 (physical association). anti bait coimmunoprecipitation, T cell, T-lymphocyte cell line, PMID 16512786; anti bait coimmunoprecipitation, fibrosarcoma cell line, PMID 10764778; affinity chromatography technology, PMID 16512786; affinity chromatography technology, PMID 10764778; anti bait coimmunoprecipitation, macrophage, PMID 24012417
- IRF1 interacts with STAT1 (physical association; IRF1 dna). affinity chromatography technology, neck squamous cell carcinoma cell line, PMID 17918184; chromatin immunoprecipitation assays, epithelial cell, mammary gland, PMID 17016442; electrophoretic mobility supershift assay, endothelial cell, umbilical vein endothelial cell line, PMID 12115600; electrophoretic mobility supershift assay, endothelial cell, umbilical vein endothelial cell line, PMID 11777927; unspecified method, PMID 9373245; unspecified method, PMID 9551929; unspecified method, PMID 9312047; electrophoretic mobility supershift assay, dendritic cell, monocyte-derived dendritic cell, PMID 12077266; electrophoretic mobility supershift assay, natural killer cell, lymphoma cell line, PMID 14581002; chromatin immunoprecipitation assays, fibroblast, foreskin fibroblast cell line, PMID 15194680; chromatin immunoprecipitation assays, epithelial cell, adrenocortical carcinoma cell, PMID 16195385; electrophoretic mobility supershift assay, bronchoalveolar lavage, PMID 12654826; electrophoretic mobility supershift assay, epithelial cell, connective tissue, PMID 11601909; electrophoretic mobility supershift assay, macrophage, peripheral blood, PMID 10725732; chromatin immunoprecipitation assays, epithelial cell, cervical cancer cell line, PMID 19136629; chromatin immunoprecipitation assays, keratinocyte, keratinocyte cell line, PMID 19482358; chromatin immunoprecipitation assays, epithelial cell, amniotic cell line, PMID 16785527; affinity chromatography technology, epithelial cell, amniotic cell line, PMID 16785527; electrophoretic mobility supershift assay, epithelial cell, amniotic cell line, PMID 16785527; electrophoretic mobility supershift assay, epithelial cell, bronchial epithelium, PMID 15107292; chromatin immunoprecipitation assay, T cell, PMID 21516110
- IRF1 physically interacts with STAT1 (physical interaction). electrophoretic mobility supershift assay, epithelial cell of lung, alveolar cell type II, PMID 14578356; electrophoretic mobility supershift assay, epithelial cell, breast adenocarcinoma cell line, PMID 11909852; electrophoretic mobility supershift assay, mononuclear cell, peripheral blood mononuclear cell, PMID 18678606
- IRF1 physically interacts with STAT1 (physical interaction). electrophoretic mobility supershift assay, epithelial cell, breast adenocarcinoma cell line, PMID 11909852
- IRF1 physically interacts with STAT1 (physical interaction; IRF1 dna). electrophoretic mobility supershift assay, epithelial cell of lung, alveolar cell type II, PMID 14578356; electrophoretic mobility supershift assay, epithelial cell, breast adenocarcinoma cell line, PMID 11909852; electrophoretic mobility supershift assay, mononuclear cell, peripheral blood mononuclear cell, PMID 18678606
- IRF7 interacts with STAT1 (physical association; IRF7 dna). chromatin immunoprecipitation assays, epithelial cell, breast carcinoma cell, PMID 17374731; chromatin immunoprecipitation assays, epithelial cell, cervical cancer cell line, PMID 18028425
- IRF7 physically interacts with STAT1 (physical interaction; IRF7 dna). affinity chromatography technology, epithelial cell, cervical cancer cell line, PMID 10924517; chromatin immunoprecipitation assays, epithelial cell, cervical cancer cell line, PMID 10924517
- IRF8 interacts with STAT1 (physical association). chromatin immunoprecipitation assays, epithelial cell, colorectal adenocarcinoma cell line, PMID 19074829; electrophoretic mobility shift assay, epithelial cell, colorectal adenocarcinoma cell line, PMID 19074829
- ISG15 interacts with STAT1 (physical association). affinity chromatography technology, PMID 16009940; unspecified method, epithelial cell, cervical cancer cell line, PMID 16009940
- JAK2 physically interacts with STAT1 (physical interaction). coimmunoprecipitation, epithelial cell, lung cancer cell line, PMID 14978237; coimmunoprecipitation, keratinocyte, esophageal epithelium, PMID 15284024
- KDR physically interacts with STAT1 (physical interaction). coimmunoprecipitation, B cell, peripheral blood mononuclear cell, PMID 15703780
- MAPK1 physically interacts with STAT1 (physical interaction). coimmunoprecipitation, B cell, plasmacytoma cell line, PMID 7569900
- MBD1 interacts with STAT1 (physical association). anti bait coimmunoprecipitation, epithelial cell, colorectal adenocarcinoma cell line, PMID 19074829; affinity chromatography technology, PMID 19074829
- MTOR interacts with STAT1 (physical association). coimmunoprecipitation, epithelial cell of lung, lung adenocarcinoma cell line, PMID 12807916; affinity chromatography technology, PMID 12807916; affinity chromatography technology, PMID 19553685; proximity ligation assay, PMID 25241761
- NOS2 interacts with STAT1 (physical association; NOS2 dna). unspecified method, PMID 12788789; unspecified method, PMID 11438703; electrophoretic mobility supershift assay, epithelial cell, bronchial epithelium, PMID 15107292; electrophoretic mobility supershift assay, epithelial cell of lung, lung adenocarcinoma cell line, PMID 11438703
- NOS2 physically interacts with STAT1 (physical interaction; NOS2 dna). electrophoretic mobility supershift assay, epithelial cell, tracheal epithelium, PMID 12788789
- NUP153 physically interacts with STAT1 (physical interaction). far western blotting, PMID 15210729
- PTN interacts with STAT1 (transcriptional regulation; PTN dna). electrophoretic mobility supershift assay, monocyte, peripheral blood, PMID 19917672; chromatin immunoprecipitation assays, monocyte, peripheral blood, PMID 19917672
- PTPN11 interacts with STAT1 (physical association). coimmunoprecipitation, fibroblast, embryonic fibroblast cell line, PMID 18832710
- PTPN11 physically interacts with STAT1 (physical interaction). coimmunoprecipitation, epithelial cell, epidermis, PMID 12270932
- PTPN2 physically interacts with STAT1 (physical interaction). coimmunoprecipitation, B cell, plasmacytoma cell line, PMID 12171910
- Phosphorylation of STAT1 by PTPN2 (dephosphorylation; PTPN2 as enzyme, STAT1 as enzyme target). dephosphorylation reaction, PMID 12923054
- Phosphorylation of STAT1 by Mapk1 (phosphorylation reaction; Mapk1 as enzyme, STAT1 as enzyme target). in-gel kinase assay, PMID 18378670
- Phosphorylation of STAT1 by Jak2 (phosphorylation; Jak2 as enzyme, STAT1 as enzyme target). in-gel kinase assay, epithelial cell, ovary, PMID 7657660
- Phosphorylation of STAT1 by Mapk3 (phosphorylation; Mapk3 as enzyme, STAT1 as enzyme target). protein kinase assay, PMID 9343414
- Phosphorylation of STAT1 by PRKCD (phosphorylation; PRKCD as enzyme, STAT1 as enzyme target). protein kinase assay, promyelocytic leukemia cell line, PMID 12817007; protein kinase assay, B cell, plasmacytoma cell line, PMID 11839738
- RELA physically interacts with STAT1 (physical interaction). coimmunoprecipitation, melanoma cell line, PMID 16481475
- RSAD2 physically interacts with STAT1 (physical interaction; RSAD2 dna). affinity chromatography technology, kidney cell line, PMID 16849320
- RXRA interacts with STAT1 (physical association). pull down, epithelial cell, embryonic kidney cell line, PMID 21988832; affinity chromatography technology, PMID 21988832
- SRC physically interacts with STAT1 (physical interaction). coimmunoprecipitation, epithelial cell, lung cancer cell line, PMID 14978237
- STAT1 interacts with ADAR (physical association; ADAR dna). chromatin immunoprecipitation assay, fibroblast, fibrosarcoma cell line, PMID 26335850
- STAT1 interacts with CD40 (physical association). electrophoretic mobility supershift assay, epithelial cell, cervical cancer cell line, PMID 10823830; electrophoretic mobility supershift assay, monocyte, peripheral blood mononuclear cell, PMID 15182726; unspecified method, PMID 12754213
- STAT1 interacts with FANCC (physical association). affinity chromatography technology, PMID 10848598; affinity chromatography technology, PMID 11520787; anti bait coimmunoprecipitation, B cell, B-lymphoblastoid cell line, PMID 10848598
- STAT1 interacts with FCGR1A (physical association; FCGR1A dna). chromatin immunoprecipitation assays, monocyte, peripheral blood, PMID 17386941; unspecified method, PMID 8910398; unspecified method, PMID 9694725; unspecified method, PMID 7565811
- STAT1 interacts with GBP1 (physical association; GBP1 dna). unspecified method, PMID 9551929; chromatin immunoprecipitation assays, epithelial cell, adrenocortical carcinoma cell, PMID 16195385; chromatin immunoprecipitation assays, fibrosarcoma cell line, PMID 19136629
- STAT1 interacts with GLS (physical association; GLS dna). chromatin immunoprecipitation assay, monocyte, peripheral blood, PMID 22479354
- STAT1 interacts with IFI6 (physical association; IFI6 dna). chromatin immunoprecipitation assays, epithelial cell, mammary gland, PMID 17016442; chromatin immunoprecipitation assays, epithelial cell, mammary gland, PMID 15467738; chromatin immunoprecipitation assays, epithelial cell, adrenocortical carcinoma cell, PMID 16195385
- STAT1 interacts with IFIT1 (physical association; IFIT1 dna). chromatin immunoprecipitation assays, epithelial cell, adrenocortical carcinoma cell, PMID 16195385
- STAT1 interacts with IFIT2 (physical association; IFIT2 dna). chromatin immunoprecipitation assays, fibroblast, foreskin fibroblast cell line, PMID 15194680
- STAT1 interacts with IL10 (physical association; IL10 dna). unspecified method, PMID 12817009; chromatin immunoprecipitation assay, B cell, peripheral blood, PMID 21398617
- STAT1 interacts with IRF9 (physical association). chromatin immunoprecipitation assays, epithelial cell, adrenocortical carcinoma cell, PMID 16195385
- STAT1 interacts with ISG15 (physical association; ISG15 dna). electrophoretic mobility supershift assay, monocyte, histiocytic lymphoma cell, PMID 8943426; electrophoretic mobility supershift assay, epithelial cell, cervical cancer cell line, PMID 15047834
- STAT1 interacts with Irf8 (physical association; Irf8 dna). electrophoretic mobility supershift assay, epithelial cell, retinal pigment epithelium cell line, PMID 10102295
- STAT1 interacts with JAK1 (physical association). anti bait coimmunoprecipitation, myeloblast, promyelocytic leukemia cell line, PMID 15978943; affinity chromatography technology, PMID 14978237; affinity chromatography technology, PMID 15284024
- STAT1 interacts with Klf4 (physical association; Klf4 dna). electrophoretic mobility supershift assay, epithelial cell, colonic adenocarcinoma cell line, PMID 12441126; unspecified method, PMID 12441126
- STAT1 interacts with PIAS1 (physical association). anti bait coimmunoprecipitation, epithelial cell, cervical cancer cell line, PMID 19136629; affinity chromatography technology, PMID 17371985; affinity chromatography technology, PMID 11257227; affinity chromatography technology, PMID 19136629; affinity chromatography technology, PMID 9724754; affinity chromatography technology, PMID 12171910; affinity chromatography technology, PMID 18566411; proximity ligation assay, PMID 25241761
- STAT1 interacts with PSMB9 (physical association; PSMB9 dna). chromatin immunoprecipitation assays, T cell, T-lymphocyte cell line, PMID 16512786; affinity chromatography technology, T cell, T-lymphocyte cell line, PMID 16512786; electrophoretic mobility supershift assay, fibrosarcoma cell line, PMID 10764778; unspecified method, PMID 9632673
- STAT1 interacts with STAT2 (physical association). coimmunoprecipitation, epithelial cell, cervical cancer cell line, PMID 17923090; anti bait coimmunoprecipitation, myeloblast, promyelocytic leukemia cell line, PMID 15978943; affinity chromatography technology, PMID 10446176; affinity chromatography technology, PMID 17923090; affinity chromatography technology, PMID 9724754; affinity chromatography technology, PMID 10490982; anti bait coimmunoprecipitation, PMID 15825084
- STAT1 interacts with Stat3 (physical association). pull down, epithelial cell, embryonic kidney cell line, PMID 24013128
- STAT1 interacts with TAP1 (physical association; TAP1 dna). electrophoretic mobility supershift assay, megakaryocytic leukemia cell line, PMID 15778351; unspecified method, PMID 8617938; unspecified method, PMID 9632673
- STAT1 physically associates with STAT1 (physical association). anti tag coimmunoprecipitation, epithelial cell, cervical cancer cell line, PMID 12923054; two hybrid, PMID 15284440; molecular sieving, PMID 15780933; x-ray crystallography, PMID 15780933; electrophoretic mobility shift assay, PMID 8986769
- STAT1 physically associates with STAT1 (physical association). chromatin immunoprecipitation assays, epithelial cell, breast carcinoma cell, PMID 17374731; chromatin immunoprecipitation assay, epithelial cell, breast adenocarcinoma cell line, PMID 23386060
- STAT1 physically interacts with AGT (physical interaction; AGT dna). affinity chromatography technology, liver cancer cell, PMID 11222715
- STAT1 physically interacts with CFH (physical interaction; CFH dna). chromatin immunoprecipitation assays, epithelial cell, retinal pigment epithelium cell line, PMID 17558024
- STAT1 physically interacts with FCGR1A (physical interaction; FCGR1A dna). electrophoretic mobility supershift assay, fibroblast, PMID 8756652
- STAT1 physically interacts with FOXO3 (physical interaction). coimmunoprecipitation, epithelial cell, retinal pigment epithelium cell line, PMID 17558024
- STAT1 physically interacts with HDAC1 (physical interaction). coimmunoprecipitation, melanoma cell line, PMID 16481475; affinity chromatography technology, fibrosarcoma cell line, PMID 14645718
- STAT1 physically interacts with IFIT2 (physical interaction; IFIT2 dna). chromatin immunoprecipitation assays, fibroblast, skin, PMID 14600148
- STAT1 physically interacts with IFNGR1 (physical interaction). affinity chromatography technology, epithelial cell, ovary, PMID 8605876
- STAT1 physically interacts with IRF9 (physical interaction). two hybrid, PMID 8943351; gst pull down, PMID 8943351; pull down, PMID 8943351
- STAT1 physically interacts with Irf1 (physical interaction). electrophoretic mobility supershift assay, PMID 11909852
- STAT1 physically interacts with JAK1 (physical interaction). coimmunoprecipitation, epithelial cell, lung cancer cell line, PMID 14978237; coimmunoprecipitation, keratinocyte, esophageal epithelium, PMID 15284024
- STAT1 physically interacts with KIT (physical interaction). coimmunoprecipitation, megakaryocytic leukemia cell line, PMID 10358045; enzymatic study, PMID 9355737; pull down, PMID 9355737; coimmunoprecipitation, PMID 9355737
- STAT1 physically interacts with KPNA1 (physical interaction). gst pull down, liver cancer cell, PMID 16298512; pull down, PMID 12048190; pull down, PMID 10964507
- STAT1 physically interacts with KPNA6 (physical interaction). gst pull down, liver cancer cell, PMID 16298512
- STAT1 physically interacts with NUP214 (physical interaction). far western blotting, PMID 15210729
- STAT1 physically interacts with PIAS1 (physical interaction). coimmunoprecipitation, B cell, plasmacytoma cell line, PMID 12171910; two hybrid, PMID 10805787; pull down, PMID 10805787
- STAT1 physically interacts with PRKCD (physical interaction). coimmunoprecipitation, promyelocytic leukemia cell line, PMID 12817007; coimmunoprecipitation, B cell, plasmacytoma cell line, PMID 11839738; coimmunoprecipitation, epithelial cell, cervical cancer cell line, PMID 15322115; enzymatic study, PMID 11839738; enzymatic study, PMID 12817007
- STAT1 physically interacts with PSMB9 (physical interaction; PSMB9 dna). electrophoretic mobility supershift assay, fibrosarcoma cell line, PMID 10921891; chromatin immunoprecipitation assays, fibrosarcoma cell line, PMID 10921891; electrophoretic mobility supershift assay, melanoma cell line, PMID 9632673
- STAT1 physically interacts with Pias1 (physical interaction). anti tag coimmunoprecipitation, fibroblast, kidney, PMID 17897103
- STAT1 physically interacts with TP73 (physical interaction). gst pull down, fibroblast, PMID 17346710; anti tag coimmunoprecipitation, fibroblast, PMID 17346710
- STAT2 interacts with STAT1 (physical association). chromatin immunoprecipitation assays, epithelial cell, breast carcinoma cell, PMID 17374731
- STAT2 physically interacts with STAT1 (physical interaction). coimmunoprecipitation, lymphoblast, Burkitt lymphoma cell line, PMID 10490982; coimmunoprecipitation, T cell, T-lymphocyte cell line, PMID 14722125; anti tag coimmunoprecipitation, fibrosarcoma cell line, PMID 14722125; pull down, PMID 12048190; coimmunoprecipitation, PMID 15467722
- STAT3 physically interacts with STAT1 (physical interaction). coimmunoprecipitation, keratinocyte, esophageal epithelium, PMID 15284024
- STAT5A physically interacts with STAT1 (physical interaction). coimmunoprecipitation, megakaryocytic leukemia cell line, PMID 10358045
- STAT5B physically interacts with STAT1 (physical interaction). coimmunoprecipitation, megakaryocytic leukemia cell line, PMID 10358045
- TBX21 interacts with STAT1 (physical association; STAT1 dna). chromatin immunoprecipitation assay, T-helper 1 cell, peripheral blood, PMID 23232398
- TBX21 interacts with STAT1 (physical association; TBX21 dna). chromatin immunoprecipitation assay, T cell, PMID 21516110
- TLR8 interacts with STAT1 (physical association; TLR8 dna). chromatin immunoprecipitation assay, monocyte, peripheral blood, PMID 20829351
- TNF interacts with STAT1 (transcriptional regulation; TNF dna). chromatin immunoprecipitation assay, macrophage, PMID 24012417
- TNFSF10 interacts with STAT1 (transcriptional regulation; TNFSF10 dna). chromatin immunoprecipitation assays, bladder transitional cell carcinoma cell line, PMID 17617740
- TP53 physically interacts with STAT1 (physical interaction). anti tag coimmunoprecipitation, fibroblast, PMID 17346710; gst pull down, PMID 14602726; affinity chromatography technology, lymphoblastoid cell line, PMID 15217838
- TRIM25 physically interacts with STAT1 (physical interaction; TRIM25 dna). electrophoretic mobility supershift assay, epithelial cell, cervical cancer cell line, PMID 17069755; chromatin immunoprecipitation assays, epithelial cell, cervical cancer cell line, PMID 17069755
- TRIM28 interacts with STAT1 (physical association). anti bait coimmunoprecipitation, epithelial cell, cervical cancer cell line, PMID 18381204; affinity chromatography technology, PMID 18381204; affinity chromatography technology, PMID 18037959
- ZC3HAV1 interacts with STAT1 (physical association; ZC3HAV1 dna). chromatin immunoprecipitation assay, epithelial cell, cervical cancer cell line, PMID 20048147